MNXR155994: Dopamine 3-O-Glucuronide Transport

Reaction: H(+) (MNXM1) [side 1] + ADP (MNXM40333) [side 1] + Dopamine-3-O-Glucuronide (MNXM744695) [side 2] + phosphate (MNXM9) [side 1] = ATP (MNXM3) [side 1] + Dopamine-3-O-Glucuronide (MNXM744695) [side 1] + H2O (WATER) [side 1]
Mass and charge balanced. Transport between compartments.
Compounds:
- H(+) (MNXM1; mnx:PROTON), H, charge 1, SMILES [H+]
- ADP (MNXM40333; chebi:456216), C10H12N5O10P2, charge -3, SMILES NC1=NC=NC2=C1N=CN2[C@@H]1O[C@H](COP(=O)([O-])OP(=O)([O-])[O-])[C@@H](O)[C@H]1O
- Dopamine-3-O-Glucuronide (MNXM744695; biggM:dopa3glcur), C14H19NO8, charge 0, SMILES NCCC1=CC(O[C@@H]2O[C@H](C(=O)O)[C@@H](O)[C@H](O)[C@H]2O)=C(O)C=C1
- phosphate (MNXM9; chebi:43474), HO4P, charge -2, SMILES [H]OP(=O)([O-])[O-]
- ATP (MNXM3; chebi:30616), C10H12N5O13P3, charge -4, SMILES NC1=NC=NC2=C1N=CN2[C@@H]1O[C@H](COP(=O)([O-])OP(=O)([O-])OP(=O)([O-])[O-])[C@@H](O)[C@H]1O
- H2O (WATER; mnx:WATER), H2O, charge 0, SMILES [H]O[H]

The same reaction in each source database:
- BiGG DOPA3GLCURt (Dopamine 3-O-Glucuronide Transport): ADP C10H12N5O10P2 [cytosol] + H+ [cytosol] + Phosphate [cytosol] + Dopamine-3-O-Glucuronide [extracellular] = ATP C10H12N5O13P3 [cytosol] + H2O H2O [cytosol] + Dopamine-3-O-Glucuronide [cytosol]
- VMH DOPA3GLCURt: Water [cytosol] + ATP [cytosol] + Dopamine-3-O-Glucuronide [cytosol] => h [cytosol] + ADP [cytosol] + hydrogenphosphate [cytosol] + Dopamine-3-O-Glucuronide [extracellular]
